Curated chemical-gene interactions, Comparative Toxicogenomics Database
Organism: Sus scrofa

Interactions in context:
- 7-ketocholesterol inhibits the reaction [[Benzo(a)pyrene co-treated with the compound] results in increased expression of CYP1A1 protein] (PMID 11042205)
- [Benzo(a)pyrene co-treated with the compound] results in increased expression of CYP1A1 protein (PMID 11042205)

Compound: 9,10-Dimethyl-1,2-benzanthracene (MeSH D015127)
